# Ptges2, prostaglandin E synthase 2 (Mus musculus)

Lipid-related gene in the LIPID MAPS Proteome Database (LMP004020). Gene ID 96979. UniProt Q8BWM0.

Synonyms: 0610038H10Rik; C79137; Gbf1; Mpges2; Pges2
Alternate names: prostaglandin E synthase 2; mPGES-2; GATE-binding factor 1; microsomal prostaglandin E synthase 2
Map Location: 2 B 2
EC Number: 5.3.99.3
Summary: The protein encoded by this gene is a Golgi membrane-associated prostaglandin E synthase candidate, which is capable of catalyzing the conversion of prostaglandin H2 to prostaglandin E2 in vitro. However, a study using mice deficient of this gene suggests that this enzyme does not contribute to prostaglandin E2 biosynthesis in vivo. This protein is synthesized as a Golgi membrane-bound protein, but its N-terminal hydrophobic region is cleaved off during protein maturation to produce the predominant soluble truncated form that still retains the enzyme activity. This soluble protein also has been shown to activate the transcription regulated by a gamma-interferon-activated transcription element (GATE), possibly via an interaction with CAAAT/enhancer-binding protein-beta. [provided by RefSeq, Oct 2009]
Catalytic Activity: (5Z,13E)-(15S)-9-alpha,11-alpha-epidioxy-15- hydroxyprosta-5,13-dienoate = (5Z,13E)-(15S)-11-alpha,15- dihydroxy-9-oxoprosta-5,13-dienoate. {ECO:0000250 UniProtKB:Q9H7Z7}.
Enzyme Regulation: Isomerase activity is increased by sulfhydril compounds. Dithiothreitol (DTT) is most effective, followed by glutathione (GSH) and 2-mercaptoethanol. {ECO:0000250 UniProtKB:Q66LN0}.
Function: Isomerase that catalyzes the conversion of PGH2 into the more stable prostaglandin E2 (PGE2) (By similarity). May also have transactivation activity toward IFN-gamma (IFNG), possibly via an interaction with CEBPB; however, the relevance of transcription activation activity remains unclear. {ECO:0000250 UniProtKB:Q9H7Z7, ECO:0000303 PubMed:12050152}.
Induction: Constitutively expressed. Not induced during tissue inflammation. Down-regulated in the absence of Ptges. {ECO:0000269 PubMed:12835322, ECO:0000269 PubMed:15584915}.
Pathway: Lipid metabolism; prostaglandin biosynthesis.
Similarity: Belongs to the GST superfamily. {ECO:0000305}.
Similarity: Contains 1 GST C-terminal domain. {ECO:0000305}.
Similarity: Contains 1 glutaredoxin domain. {ECO:0000255 PROSITE- ProRule:PRU00686}.
Subcellular Location: Golgi apparatus membrane {ECO:0000250 UniProtKB:Q9H7Z7}; Single-pass membrane protein {ECO:0000250 UniProtKB:Q9H7Z7}. Nucleus {ECO:0000269 PubMed:12050152}. Note=According to PubMed:12050152, some fraction may be nuclear. {ECO:0000269 PubMed:12050152}.
Subcellular Location: Prostaglandin E synthase 2 truncated form: Cytoplasm. Note=Synthesized as a Golgi membrane-bound protein, which is further cleaved into the predominant soluble truncated form.
Subunit: Homodimer. Interacts with EXOSC10 (By similarity). May interact with CEBPB. {ECO:0000250 UniProtKB:Q66LN0, ECO:0000250 UniProtKB:Q9H7Z7, ECO:0000269 PubMed:15879117}.
Tissue Specificity: Widely expressed. Expressed in brain, heart, liver, colon and lung. {ECO:0000269 PubMed:12050152, ECO:0000269 PubMed:12835322}.
KEGG pathways: Arachidonic acid metabolism; Metabolic pathways
BioCyc pathways: biosynthesis of prostaglandins
GO function: DNA binding (IDA); electron carrier activity (IEA); glutathione binding (ISS); heme binding (ISS); lyase activity (ISS); prostaglandin-E synthase activity (IEA); protein disulfide oxidoreductase activity (IEA)
GO process: cell redox homeostasis (IEA); positive regulation of transcription, DNA-templated (IDA); prostaglandin biosynthetic process (IEA); secretion (IDA)
GO component: Golgi apparatus (IEA); cytosol (IDA); integral component of membrane (IEA); mitochondrion (IDA); nucleus (IDA)
Domains: Glutaredoxin; Glutathione S-transferase, C-terminal; Glutathione S-transferase, C-terminal-like; Glutathione S-transferase, N-terminal; Thioredoxin-like fold